5-hexyloxy-3',4'-dihydroxy-6,7-dimethoxyflavone 4'-phosphate
Oryctolagus cuniculus, Comparative Toxicogenomics Database, MeSH C058691

5-hexyloxy-3',4'-dihydroxy-6,7-dimethoxyflavone 4'-phosphate analog results in decreased activity of protein:
- ALOX5 (PMID 2724698)
